Drug: Inupadenant hydrochloride (USAN)
KEGG drug D11979

Properties
Formula: C25H26F2N8O4S2. HCl
Exact mass: 640.1253
Mol weight: 641.12

Efficacy
Antineoplastic, Adenosine A2A receptor antagonist

Targets
ADORA2A

Pathways of the targets
cAMP signaling pathway (hsa04024)
Neuroactive ligand-receptor interaction (hsa04080)

Classification
Target-based classification of drugs > G Protein-coupled receptors > Rhodopsin family > Adenosine > ADORA2A

Comment
Chemical structure group: DG03145

Cross-references
CAS: 2411004-22-1
PubChem: 497620392
